BPNT2 (Homo sapiens): relations recorded in HumanCyc
These relations were computed from reaction records, so a cited paper may support only one of the underlying steps.

BPNT2 catalyses a step that follows the step catalysed by CHST1 [PMID 9405439, 9639683, 10049591, 21549350, 23479625]; CHST15 [PMID 11572857, 12874280, 21549350, 23479625]; GAL3ST1 [PMID 8830034, 9030544, 21549350, 23479625, 23574804]; INPP4A [PMID 8132601]; INPP4B [PMID 9295334]; SULT1A1 [PMID 11739018, 21549350]; SULT1A2 [PMID 447677, 11739018, 21549350]; SULT1A3 [PMID 3860259, 17908235, 21549350]; SULT1C3 [PMID 21549350]; SULT1E1 [PMID 21549350]; SULT2A1 [PMID 7589785, 10854859, 11377982, 21549350]; SULT2B1 [PMID 9799594, 12145317, 16855051, 21549350]; TPST1 [PMID 1554716, 1898735, 1899619, 1908096, 3121635, 3862121 and 17 more]; TPST2 [PMID 1554716, 1898735, 1899619, 1908096, 3121635, 3862121 and 17 more].
BPNT2 catalyses a step that precedes the step catalysed by AK1 [PMID 21549350]; AK2 [PMID 21549350]; AK3 [PMID 21549350]; AK4 [PMID 21549350]; AK5 [PMID 10215863, 21549350]; AK7 [PMID 21549350]; AK8 [PMID 21549350]; AMPD1 [PMID 21549350]; AMPD2 [PMID 7646062, 15646034, 21549350]; AMPD3 [PMID 21549350]; CDIPT [PMID 8110188, 9407135]; MIOX; NT5C1A [PMID 8967393, 11133996, 21549350]; NT5C1B [PMID 21549350]; NT5C2 [PMID 21549350]; NT5C3A [PMID 21549350]; NT5E [PMID 21549350].
BPNT2 controls consumption of 1D-myo-inositol 1-phosphate(2-); 1D-myo-inositol 5-phosphate; 1D-myo-inositol 6-phosphate(2-); adenosine 3',5'-bismonophosphate(4-) [PMID 21549350, 23479625]; myo-inositol monophosphate.
BPNT2 controls production of adenosine 5'-monophosphate(2-) [PMID 21549350, 23479625].